WP4891 (SBML model, repository wikipathways/SARS-CoV-2-WikiPathways)
Converted automatically from a diagram. The converter did not recognize some arrows, so a reaction below may stand for an inhibition or another kind of link.

Experimental pathway to investigate overlap of Covid-19 downstream effects and adverse outcome pathways related to lung injury. Experimenting with links in line with bioinformatics analysis of COVID-19 genes and AOP knowledge. Work in progress!
[-:-] This database type is not implemented yet: Other; resource: GO:0002696 [DataNode:-] Empty GraphId found. Replacing with: gen_dn_0 [DataNode:-] Empty GraphId found. Replacing with: gen_dn_1 [DataNode:-] Empty GraphId found. Replacing with: gen_dn_2 [DataNode:-] Empty GraphId found. Replacing with: gen_dn_3 [DataNode:-] Empty GraphId found. Replacing with: gen_dn_4 [LINE:id6de06d86] Invalid interaction type. [LINE:idfc67b63] Invalid interaction type. [LINE:idfe2de42e] Invalid interaction type. [LINE:idf55cb6e4] Invalid interaction type. [LINE:id981d12bb] Invalid interaction type. [MODIFICATION:idd81b881e] Invalid interaction type. [:e69d3] ROUNDED_RECTANGLE cannot be part of a complex. Skipping. [:abe7a] ROUNDED_RECTANGLE cannot be part of a complex. Skipping. [:d2977] ROUNDED_RECTANGLE cannot be part of a complex. Skipping. [:e7d95] ROUNDED_RECTANGLE cannot be part of a complex. Skipping. [:da506] ROUNDED_RECTANGLE cannot be part of a complex. Skipping. [:de707] ROUNDED_RECTANGLE cannot be part of a complex. Skipping. [:a11c4] ROUNDED_RECTANGLE cannot be part of a complex. Skipping. [:c3cff] ROUNDED_RECTANGLE cannot be part of a complex. Skipping.


Species
- Positive regulation of
leukocyte activation: symbol species_0; initial 0
- SARS-CoV-2 and
COVID-19 pathway: symbol species_1; initial 0
- AO (KE:1751) - Increased mortality
Events related to the adverse outcome pathway for
acute respiratory distress associated mortality (AOP:320)
KE1 (KE:1738) - Enhanced viral entry and gene expression
KE2 (KE:1496) - Increased, secretion of proinflammatory and profibrotic mediators
Legend
KE3 (KE:1750) - Increase inflammatory immune responses
MIE (KE:1739) - Binding of S protein to ACE receptor
KE4 (KE:1748) -  	Increase, the risk of acute respiratory failure: symbol species_2; initial 0
- Lung fibrosis: symbol species_3; initial 0
- IL2RA: symbol species_4; initial 0; GeneID 3559
- TNF: symbol species_5; initial 0; GeneID 7124
- ACE2: symbol species_6; initial 0; GeneID 59272
- TMPRSS2: symbol species_7; initial 0; GeneID 7113
- IL2: symbol species_8; initial 0; GeneID 3558
- IL10: symbol species_9; initial 0; GeneID 3586
- AGT: symbol species_10; initial 0; GeneID 183
- CCL2: symbol species_11; initial 0; GeneID 6347
- SARS-CoV-2 and ACE2 receptor:
molecular mechanisms and
potential therapeutic target: symbol species_12; initial 0
- IL8: symbol species_13; initial 0; GeneID 3576
- IL6: symbol species_14; initial 0; GeneID 3569
- Cytokines and
inflammatory
response: symbol species_15; initial 0
- IL1B: symbol species_16; initial 0; GeneID 3553
- MIE: symbol species_17; initial 0
- CSF3: symbol species_18; initial 0; GeneID 1440
- KE1
KE3
KE2: symbol species_19; initial 0
- CXCL10: symbol species_20; initial 0; GeneID 3627
- CCL3: symbol species_21; initial 0; GeneID 6348
- Toll-like
receptor signaling: symbol species_22; initial 0
- IL7: symbol species_23; initial 0; GeneID 3574
- LTF danger signal
response pathway: symbol species_24; initial 0

Reactions
1. idfe2de42e: IL2 <=> IL2RA
   GeneMANIA identified physical interaction
2. idf55cb6e4: IL6 <=> IL8
   GeneMANIA predicted interaction
3. id6de06d86: IL8 <=> CCL3
   GeneMANIA predicted interaction
4. idd81b881e: ACE2 => AGT
   PMID 10969042
   Proteolytic processing
5. id981d12bb: IL6 <=> CCL2
   GeneMANIA predicted interaction
6. idfc67b63: IL8 <=> CXCL10
   GeneMANIA predicted interaction